Organism: Mus musculus

Receptors in cell-cell communication lists:
- Cd8a (T-cell surface glycoprotein CD8 alpha chain): listed by CellChatDB v2; MHC-I signalling; cell-cell contact; KEGG: mmu04514
- Cd8b1: listed by CellChatDB v2; MHC-I signalling; cell-cell contact; KEGG: mmu04514

Ligand: Gm10499